Lipid IV(A) biosynthesis in Burkholderia mallei (strain ATCC 23344)

Class: Glycolipid biosynthesis

Sub-pathway: lipid IV(A) from (3R)-3-hydroxytetradecanoyl-[acyl-carrier-protein] and UDP-N-acetyl-alpha-D-glucosamine
Step 1 of 6: Acyl-[acyl-carrier-protein]--UDP-N-acetylglucosamine O-acyltransferase, gene lpxA (BMA1543), UniProt Q62JD6, EC 2.3.1.129
  a (3R)-hydroxyacyl-[ACP] + UDP-N-acetyl-alpha-D-glucosamine = a UDP-3-O-[(3R)-3-hydroxyacyl]-N-acetyl-alpha-D-glucosamine + holo-[ACP] [RHEA:67812]
  Location: Cytoplasm
  Function: Involved in the biosynthesis of lipid A, a phosphorylated glycolipid that anchors the lipopolysaccharide to the outer membrane of the cell.
  Evidence for the pathway: by sequence model
Step 2 of 6: UDP-3-O-acyl-N-acetylglucosamine deacetylase, gene lpxC (BMA2543), UniProt Q62GT5, EC 3.5.1.108
  a UDP-3-O-[(3R)-3-hydroxyacyl]-N-acetyl-alpha-D-glucosamine + H2O = a UDP-3-O-[(3R)-3-hydroxyacyl]-alpha-D-glucosamine + acetate [RHEA:67816]
  Cofactors: Zn(2+)
  Evidence for the pathway: by sequence model
